(2E,9Z,12Z,15Z,18Z)-tetracosa-2,9,12,15,18-pentaenoyl-CoA (cpd31982) in ModelSEED biochemistry

formula C45H68N7O17P3S, charge -4, mass 1104.05; SMILES CCCCC/C=C\C/C=C\C/C=C\C/C=C\CCCCC/C=C/C(=O)SCCNC(=O)CCNC(=O)[C@H](O)C(C)(C)COP(=O)([O-])OP(=O)([O-])OC[C@H]1O[C@@H](n2cnc3c(N)ncnc32)[C@H](O)[C@@H]1OP(=O)([O-])[O-]; InChIKey AVRCOFDAWHWKMB-MNTHWFIHSA-J

Synonyms: (2E,9Z,12Z,15Z,18Z)-tetracosapentaenoyl-CoA; (2E,9Z,12Z,15Z,18Z)-tetracosapentaenoyl-coenzyme A(4-); 2trans,9cis,12cis,15cis,18cis-tetracosapentaenoyl-CoA(4-); 3'-phosphonatoadenosine 5'-{3-[(3R)-3-hydroxy-4-({3-[(2-{[(2E,9Z,12Z,15Z,18Z)-tetracosa-2,9,12,15,18-pentaenoyl]sulfanyl}ethyl)amino]-3-oxopropyl}amino)-2,2-dimethyl-4-oxobutyl] diphosphate}

MetaCyc CPD-18490; ChEBI 76418

Formed in:
- (3R,9Z,12Z,15Z,18Z)-3-hydroxytetracosa-9,12,15,18-tetraenoyl-CoA <=> H2O + (2E,9Z,12Z,15Z,18Z)-tetracosa-2,9,12,15,18-pentaenoyl-CoA (rxn45044)
Consumed in:
- NADPH + H+ + (2E,9Z,12Z,15Z,18Z)-tetracosa-2,9,12,15,18-pentaenoyl-CoA => NADP + (9Z,12Z,15Z,18Z)-Tetracosatetraenoyl-CoA (rxn48250)